RHEA:70799: L-lysine(in) + L-ornithine(out) = L-lysine(out) + L-ornithine(in)

Participants:
- L-lysine [L-lysinium(1+)] (inside): CHEBI:32551; formula C6H15N2O2, charge 1; SMILES [NH3+]CCCC[C@H]([NH3+])C(=O)[O-]
- L-ornithine [L-ornithinium(1+)] (outside): CHEBI:46911; formula C5H13N2O2, charge 1; SMILES [NH3+]CCC[C@H]([NH3+])C(=O)[O-]
- L-lysine [L-lysinium(1+)] (outside): CHEBI:32551; formula C6H15N2O2, charge 1; SMILES [NH3+]CCCC[C@H]([NH3+])C(=O)[O-]
- L-ornithine [L-ornithinium(1+)] (inside): CHEBI:46911; formula C5H13N2O2, charge 1; SMILES [NH3+]CCC[C@H]([NH3+])C(=O)[O-]
Reaction SMILES (left to right): [NH3+]CCC[C@H]([NH3+])C(=O)[O-].[NH3+]CCCC[C@H]([NH3+])C(=O)[O-]>>[NH3+]CCC[C@H]([NH3+])C(=O)[O-].[NH3+]CCCC[C@H]([NH3+])C(=O)[O-]
Status: approved, transport across a membrane, chemically balanced.

Enzymes curated in Swiss-Prot (4 proteins, 3 organisms):
- Homo sapiens (Human): SLC25A2, Mitochondrial ornithine transporter 2 (Q9BXI2; experimental; PMID:12807890); SLC25A15, Mitochondrial ornithine transporter 1 (Q9Y619; experimental; PMID:12807890)
- Mus musculus (Mouse): Slc25a15, Mitochondrial ornithine transporter 1 (Q9WVD5; by similarity)
- Rattus norvegicus (Rat): Slc25a15, Mitochondrial ornithine transporter 1 (A0A0G2K309; by similarity)

Literature: PMID:12807890
